Left side:
- alpha-D-Gal-(1->6)-beta-D-Man-(1->4)-beta-D-Man-(1->4)-D-Man [α-D-Galp-(1→6)-β-D-Manp-(1→4)-β-D-Manp-(1→4)-D-Manp]: CHEBI:189418; formula C24H42O21, charge 0; SMILES OC[C@H]1O[C@@H](OC[C@H]2O[C@@H](O[C@H]3[C@H](O)[C@H](O)[C@H](O[C@H]4[C@H](O)[C@H](O)C(O)O[C@@H]4CO)O[C@@H]3CO)[C@@H](O)[C@@H](O)[C@@H]2O)[C@H](O)[C@@H](O)[C@H]1O
- H2O [water]: CHEBI:15377; formula H2O, charge 0; SMILES O
Right side:
- beta-D-Man-(1->4)-beta-D-Man-(1->4)-D-Man [β-D-Manp-(1→4)-β-D-Manp-(1→4)-D-Manp]: CHEBI:62785; formula C18H32O16, charge 0; SMILES OC[C@H]1O[C@@H](O[C@H]2[C@H](O)[C@H](O)[C@H](O[C@H]3[C@H](O)[C@H](O)C(O)O[C@@H]3CO)O[C@@H]2CO)[C@@H](O)[C@@H](O)[C@@H]1O
- D-galactose [D-galactopyranose]: CHEBI:4139; formula C6H12O6, charge 0; SMILES OC[C@H]1OC(O)[C@H](O)[C@@H](O)[C@H]1O
Reaction SMILES (left to right): OC[C@H]1O[C@@H](OC[C@H]2O[C@@H](O[C@H]3[C@H](O)[C@H](O)[C@H](O[C@H]4[C@H](O)[C@H](O)C(O)O[C@@H]4CO)O[C@@H]3CO)[C@@H](O)[C@@H](O)[C@@H]2O)[C@H](O)[C@@H](O)[C@H]1O.[H]O[H]>>OC[C@H]1O[C@@H](O[C@H]2[C@H](O)[C@H](O)[C@H](O[C@H]3[C@H](O)[C@H](O)C(O)O[C@@H]3CO)O[C@@H]2CO)[C@@H](O)[C@@H](O)[C@@H]1O.OC[C@H]1OC(O)[C@H](O)[C@@H](O)[C@H]1O
Status: approved, chemically balanced.

Enzymes curated in Swiss-Prot (1 proteins, 1 organisms):
- Oryza sativa subsp. japonica (Rice): Os10g0493600, Alpha-galactosidase (Q9FXT4; physiological direction left-to-right; experimental; PMID:12423882)

Literature: PMID:12423882

These participants make up RHEA:70339: alpha-D-Gal-(1->6)-beta-D-Man-(1->4)-beta-D-Man-(1->4)-D-Man + H2O = beta-D-Man-(1->4)-beta-D-Man-(1->4)-D-Man + D-galactose
